Organism: Homo sapiens

Regulation collected from pathway and interaction resources:
Signalling regulators without a cited paper, each acts on [this complex]: CHAT [CellPhoneDB]

Intercellular roles and location: cell surface, ion channel, receptor, transmembrane, transporter

Target: CHRNA6+CHRNB3+CHRNB4
Identifier: complex of P30926_Q05901_Q15825